ADP-L-glycero-beta-D-manno-heptose biosynthesis in Wolinella succinogenes (strain ATCC 29543 / DSM 1740 / CCUG 13145 / JCM 31913 / LMG 7466 / NCTC 11488 / FDC 602W) (Vibrio succinogenes)

Class: Nucleotide-sugar biosynthesis

Sub-pathway: ADP-L-glycero-beta-D-manno-heptose from D-glycero-beta-D-manno-heptose 7-phosphate
Step 1 of 4: Bifunctional protein HldE, gene hldE (WS0680), UniProt Q7M9U1, EC 2.7.1.167, 2.7.7.70
  D-glycero-beta-D-manno-heptose 7-phosphate + ATP = D-glycero-beta-D-manno-heptose 1,7-bisphosphate + ADP + H(+) [RHEA:27473]
  D-glycero-beta-D-manno-heptose 1-phosphate + ATP + H(+) = ADP-D-glycero-beta-D-manno-heptose + diphosphate [RHEA:27465]
  Evidence for the pathway: by sequence model
Step 3 of 4: Bifunctional protein HldE, gene hldE (WS0680), UniProt Q7M9U1, EC 2.7.1.167, 2.7.7.70
  D-glycero-beta-D-manno-heptose 7-phosphate + ATP = D-glycero-beta-D-manno-heptose 1,7-bisphosphate + ADP + H(+) [RHEA:27473]
  D-glycero-beta-D-manno-heptose 1-phosphate + ATP + H(+) = ADP-D-glycero-beta-D-manno-heptose + diphosphate [RHEA:27465]
  Evidence for the pathway: by sequence model
